Curated chemical-gene interactions, Comparative Toxicogenomics Database
Organism: Mesocricetus auratus

The compound binds to protein:
- NAT2 (PMID 15106881)

Interactions in context:
- the compound results in decreased activity of and results in increased alkylation of NAT1 protein (PMID 15106881)

Compound: 2-(bromoacetylamino)fluorene (MeSH C075748)
